Parn (MGI:MGI:1921358)
GO-CAM causal activity model. Organism: Mus musculus.

Annotated activities:
- Parn acts causally upstream of or within nuclear-transcribed mRNA poly(A) tail shortening [direct assay: PMID 18337750]
- Parn has protein binding [physical interaction: PMID 18337750]